# SNARE complex (Stx4, Snap25, Vamp8)

Organism: Rattus norvegicus
Source: CORUM
Purification: far western blotting
Reference: PMID 10336434

SNARE (N-ethylmaleimide-sensitive factor attachment protein receptor) complexes are responsible for membrane fusion in the secretory pathway.

Subunits (3):
- Snap25 (synaptosome associated protein 25): Synaptosomal-associated protein 25
- Stx4 (syntaxin 4): Syntaxin-4
- Vamp8 (vesicle-associated membrane protein 8): Vesicle-associated membrane protein 8

Functions: vesicle fusion; synaptic vesicle transport; synaptic vesicle exocytosis
